chloroxylenol
Danio rerio, Comparative Toxicogenomics Database, MeSH C007027

Interactions in context:
- chloroxylenol inhibits the reaction [[6-fluorotestosterone co-treated with Norgestrel] binds to and results in increased activity of AR protein] (PMID 33049310)
- chloroxylenol binds to and results in increased activity of ESR1 protein (PMID 33049310)
- chloroxylenol binds to and results in increased activity of ESR2A protein (PMID 33049310)
- chloroxylenol binds to and results in increased activity of ESR2B protein (PMID 33049310)
- chloroxylenol binds to and results in increased activity of PPARG protein (PMID 33049310)
- chloroxylenol binds to and results in increased activity of THRAA protein (PMID 33049310)
